Malondialdehyde
Oncorhynchus mykiss, Comparative Toxicogenomics Database, MeSH D008315

Effects on cell and tissue processes:
- [3-benzoylpyridine results in increased detection of oxidative stress] which results in increased abundance of Malondialdehyde, in Brain (PMID 35272586)
- [3-benzoylpyridine results in increased detection of oxidative stress] which results in increased abundance of Malondialdehyde, in Liver (PMID 35272586)
- [3-benzoylpyridine results in increased detection of oxidative stress] which results in increased abundance of Malondialdehyde, in Gills (PMID 35272586)
- [3-benzoylpyridine results in increased detection of oxidative stress] which results in increased abundance of Malondialdehyde, in Blood (PMID 35272586)
- Acetylcysteine inhibits the reaction [[cypermethrin results in increased detection of oxidative stress] which results in increased abundance of Malondialdehyde], in Gills (PMID 33412942)
- Acetylcysteine inhibits the reaction [[cypermethrin results in increased detection of oxidative stress] which results in increased abundance of Malondialdehyde], in Liver (PMID 33412942)
- Acetylcysteine inhibits the reaction [[cypermethrin results in increased detection of oxidative stress] which results in increased abundance of Malondialdehyde], in Kidney (PMID 33412942)
- [cypermethrin results in increased detection of oxidative stress] which results in increased abundance of Malondialdehyde, in Gills (PMID 33412942)
- [cypermethrin results in increased detection of oxidative stress] which results in increased abundance of Malondialdehyde, in Liver (PMID 33412942)
- [cypermethrin results in increased detection of oxidative stress] which results in increased abundance of Malondialdehyde, in Kidney (PMID 33412942)
- [fipronil results in increased detection of oxidative stress] which results in increased abundance of Malondialdehyde, in Blood (PMID 33050807)
- [Linuron results in increased lipid oxidation] which results in increased abundance of Malondialdehyde, in Liver (PMID 33380213)
- [Linuron results in increased lipid oxidation] which results in increased abundance of Malondialdehyde, in Gills (PMID 33380213)
